Pathway figure: Polarity proteins and actin regulatory proteins are unlikely partners that regulate cell adhesion in the seminiferous epithelium during spermatogenesis.
Paper: Polarity proteins and actin regulatory proteins are unlikely partners that regulate cell adhesion in the seminiferous epithelium during spermatogenesis. C. Yan Cheng, et al. Histol Histopathol. ;26(11):1465-1474. PMC4059515, F2

Caption: Restructuring of adhesion at the apical ES and the BTB in the seminiferous epithelium during the epithelial cycle to facilitate the transit of developing germ cell across the epithelium is regulated by the intricate actions of polarity proteins (e.g., PAR6, 14-3-3, Cdc42) and actin regulatory proteins (e.g., Eps8, Arp2/3 complex, drebrin E) as depicted in this hypothetical model. The left panel illustrates the seminiferous epithelium of a stage VII tubule in which the integrity of the apical ES and basal ES is maintained by the rigid actin filament bundles. However, at stage VIII of the epithelial cycle when preleptotene spermatocytes are in transit in “clones” at the BTB and elongated spermatids begin the process of sperm release (i.e., spermiation), endocytosis of integral membrane proteins occurs at the basal ES (at the BTB) and apical ES, which is mediated by the intricate actions of the polarity proteins, Arp2/3 protein complex and drebrin E (and a concomitant loss and/or reduced Eps8 activity) to increase the actin network plasticity to facilitate the endocytic vesicle-mediated protein trafficking events. While some of the endocytosed proteins are degraded via the endosome- or ubiquitin-mediated pathway, many of the internalized proteins undergo transcytosis and recycling, so that these proteins can be “reused” to establish the “newly” formed apical ES or basal ES and TJ/gap junction/desmosome components at the BTB. Thus, the extensive junction restructuring events that occur during the epithelial cycle do not lead to a disruption of the seminiferous epithelium.
